Equation: a ubiquinone + NADH + 5 H(+)(in) = a ubiquinol + NAD(+) + 4 H(+)(out)
Left side:
- a ubiquinone: POLYMER:9565; formula C9H10O4(C5H8)n, charge (0)(0)n; polymer of CHEBI:16389
- NADH [NADH(2−)]: CHEBI:57945; formula C21H27N7O14P2, charge -2; SMILES NC(=O)C1=CN([C@@H]2O[C@H](COP(=O)([O-])OP(=O)([O-])OC[C@H]3O[C@@H](n4cnc5c(N)ncnc54)[C@H](O)[C@@H]3O)[C@@H](O)[C@H]2O)C=CC1
- 5 x H(+) [hydron] (inside): CHEBI:15378; formula H, charge 1; SMILES [H+]
Right side:
- a ubiquinol: POLYMER:9566; formula C9H12O4(C5H8)n, charge (0)(0)n; polymer of CHEBI:17976
- NAD(+) [NAD(1−)]: CHEBI:57540; formula C21H26N7O14P2, charge -1; SMILES NC(=O)c1ccc[n+]([C@@H]2O[C@H](COP(=O)([O-])OP(=O)([O-])OC[C@H]3O[C@@H](n4cnc5c(N)ncnc54)[C@H](O)[C@@H]3O)[C@@H](O)[C@H]2O)c1
- 4 x H(+) [hydron] (outside): CHEBI:15378; formula H, charge 1; SMILES [H+]
Status: approved, transport across a membrane, chemically balanced.
Specific form of: a quinone + NADH + 5 H(+)(in) = a quinol + NAD(+) + 4 H(+)(out) (RHEA:57888)

- Eschrichtius robustus (California gray whale) (Eschrichtius gibbosus): MT-ND4L (Q70S06; physiological direction left-to-right; by similarity)
- Eubalaena australis (Southern right whale): MT-ND4L (Q69B78; physiological direction left-to-right; by similarity)
- Eubalaena glacialis (North Atlantic right whale) (Balaena biscayensis): MT-ND4L (Q69B80; physiological direction left-to-right; by similarity)
- Eubalaena japonica (North Pacific right whale): MT-ND4L (Q598U3; physiological direction left-to-right; by similarity)
- Eulemur coronatus (Crowned lemur): MT-ND4L (Q94XZ5; physiological direction left-to-right; by similarity)
- Eulemur mongoz (Mongoose lemur): MT-ND4L (Q7IT44; physiological direction left-to-right; by similarity)
- Eulemur rubriventer (Red-bellied lemur): MT-ND4L (Q94XZ1; physiological direction left-to-right; by similarity)
- Eumetopias jubatus (Steller sea lion) (Phoca jubata): MT-ND4L (Q8LX40; physiological direction left-to-right; by similarity)
- Euphractus sexcinctus (Six-banded armadillo) (Dasypus sexcinctus): MT-ND1 (Q70Y26; by similarity)
- Excalfactoria chinensis (Blue-breasted quail) (Coturnix chinensis): MT-ND1 (Q85UK4)
- Fasciola hepatica (Liver fluke): ND3 (Q34522)
- Felis catus (Cat) (Felis silvestris catus): MT-ND1 (P48900; by similarity); MT-ND2 (P48905; by similarity); MT-ND3 (P48912; by similarity); MT-ND4 (P48916; by similarity); MT-ND5 (P48921; by similarity); MT-ND6 (P48926; by similarity); MT-ND4L (P48931; physiological direction left-to-right; by similarity)
- Ferdinandcohnia aciditolerans (strain JCM 32973 / CCTCC AB 2017280 / YN-1) (Bacillus aciditolerans): ahpF (P26829)
- Formosania lacustris (Oriental stream loach) (Crossostoma lacustre): MT-ND1 (P34186); MT-ND2 (P34187); MT-ND3 (P34192); MT-ND4L (P34193; physiological direction left-to-right; by similarity); MT-ND4 (P34194); MT-ND5 (P34195); MT-ND6 (P34196)
- Fratercula arctica (Atlantic puffin): MT-ND6 (P43200)
- Fratercula cirrhata (Tufted puffin) (Lunda cirrhata): MT-ND6 (P43202)
- Fratercula corniculata (Horned puffin): MT-ND6 (P43201)
- Gadus morhua (Atlantic cod): MT-ND3 (P15957); MT-ND4L (P23633; physiological direction left-to-right; by similarity); MT-ND1 (P55779); MT-ND2 (P55780); MT-ND4 (P55781); MT-ND5 (P55782); MT-ND6 (P55783)
- Galago senegalensis (Northern lesser bushbaby) (Senegal bushbaby): MT-ND4L (Q85DA0; physiological direction left-to-right; by similarity)
- Galemys pyrenaicus (Iberian desman) (Pyrenean desman): MT-ND4L (Q1EG09; physiological direction left-to-right; by similarity)
- Galeopterus variegatus (Malayan flying lemur) (Cynocephalus variegatus): MT-ND4L (Q8LX57; physiological direction left-to-right; by similarity)
- Gallus gallus (Chicken): MT-ND1 (P18936; by similarity); MT-ND2 (P18937; by similarity); MT-ND3 (P18938; by similarity); MT-ND4 (P18939; by similarity); MT-ND5 (P18940; by similarity); MT-ND6 (P18941; by similarity); MT-ND4L (P18942; physiological direction left-to-right; by similarity)
- Gardnerycteris crenulata (Striped hairy-nosed bat) (Mimon crenulatum): MT-ND2 (Q330D6; by similarity)
- Genetta servalina (Servaline genet): MT-ND2 (Q85PP8; by similarity)
- Geomys personatus (Texas pocket gopher): ND5 (O47815)
- Glis glis (Fat dormouse) (Myoxus glis): MT-ND5 (O63908)
- Gloydius blomhoffii (Mamushi) (Agkistrodon halys blomhoffi): MT-ND4 (O03726)
- Gloydius intermedius (Central Asian pit viper) (Agkistrodon intermedius): MT-ND4 (O03727)
- Gorilla gorilla gorilla (Western lowland gorilla): MT-ND4 (P03907; by similarity); MT-ND5 (P03917; by similarity); NDUFS1 (Q0MQG1; by similarity); NDUFS2 (Q0MQG4; by similarity); NDUFS3 (Q0MQG7; by similarity); NDUFS7 (Q0MQH9; by similarity); NDUFS8 (Q0MQI2; by similarity); NDUFV1 (Q0MQI5; physiological direction left-to-right; by similarity); NDUFV2 (Q0MQI8; physiological direction left-to-right; by similarity); MT-ND4L (Q34572; physiological direction left-to-right; by similarity); MT-ND6 (Q34573; by similarity); MT-ND3 (Q9T9Y5; by similarity); MT-ND2 (Q9T9Y9; by similarity); MT-ND1 (Q9T9Z0; by similarity)
- Gulo gulo (Wolverine) (Gluton): MT-ND4L (Q679A1; physiological direction left-to-right; by similarity)
- Habromys lophurus (Crested-tailed deer mouse): MT-ND3 (O21610; by similarity)
- Halichoerus grypus (Gray seal) (Phoca grypus): MT-ND1 (P38598; by similarity); MT-ND2 (P38599; by similarity); MT-ND3 (P38600; by similarity); MT-ND4 (P38601; by similarity); MT-ND5 (P38602; by similarity); MT-ND6 (P38603; by similarity); MT-ND4L (P68309; physiological direction left-to-right; by similarity)
- Hapalemur aureus (Golden bamboo lemur): MT-ND4L (Q8HC89; physiological direction left-to-right; by similarity)
- Helarctos malayanus (Malayan sun bear) (Ursus malayanus): MT-ND4L (Q3L6P5; physiological direction left-to-right; by similarity)
- Helianthus annuus (Common sunflower): ND3 (P60159)
- Hemiechinus auritus (Long-eared hedgehog): MT-ND4L (Q7Y8G0; physiological direction left-to-right; by similarity)
- Heterololigo bleekeri (Spear squid) (Loligo bleekeri): ND3 (O47476); ND6 (O47478); ND1 (O47479)
- Hippopotamus amphibius (Hippopotamus): MT-ND6 (Q9ZZY0; by similarity); MT-ND5 (Q9ZZY1; by similarity); MT-ND4 (Q9ZZY2; by similarity); MT-ND4L (Q9ZZY3; physiological direction left-to-right; by similarity); MT-ND3 (Q9ZZY4; by similarity); MT-ND2 (Q9ZZZ0; by similarity); MT-ND1 (Q9ZZZ1; by similarity)
- Hipposideros armiger terasensis (Formosan leaf-nosed bat) (Hipposideros terasensis): MT-ND1 (Q8M897; by similarity)
- Hipposideros diadema (Diadem leaf-nosed bat) (Rhinolophus diadema): MT-ND1 (Q9MP77; by similarity)
- Histriophoca fasciata (Ribbon seal) (Phoca fasciata): MT-ND4L (Q08H50; physiological direction left-to-right; by similarity)
- Hsunycteris thomasi (Thomas's nectar bat) (Lonchophylla thomasi): MT-ND1 (Q8M891)
- Hyaloraphidium curvatum (Lower fungus): NAD2 (Q950U6); nd1 (Q950U8)
- Hydropotes inermis (Chinese water deer): MT-ND4L (Q9B985; physiological direction left-to-right; by similarity)
- Hydrurga leptonyx (Leopard seal) (Phoca leptonyx): MT-ND4L (Q679B8; physiological direction left-to-right; by similarity)
- Hylobates lar (Lar gibbon) (White-handed gibbon): MT-ND4 (P03909; by similarity); MT-ND5 (P03919; by similarity); MT-ND2 (Q95704; by similarity); MT-ND3 (Q95708; by similarity); MT-ND4L (Q95709; physiological direction left-to-right; by similarity); MT-ND6 (Q95710; by similarity); MT-ND1 (Q96126; by similarity)
- Hyperoodon ampullatus (Northern bottlenose whale): MT-ND4L (Q70RW7; physiological direction left-to-right; by similarity)
- Hypnale hypnale (Merrem's hump-nosed viper): MT-ND4 (O03733)
- Inia geoffrensis (Amazon river dolphin) (Delphinus geoffrensis): MT-ND4L (Q70RS8; physiological direction left-to-right; by similarity)
- Isoodon macrourus (Short-nosed bandicoot) (Northern brown bandicoot): MT-ND4L (Q9B2G1; physiological direction left-to-right; by similarity)
- Isthmomys pirrensis (Mount Pirri Isthmus rat): MT-ND3 (O21598; by similarity)
- Kogia breviceps (Pygmy sperm whale) (Physeter breviceps): MT-ND4L (Q70RY0; physiological direction left-to-right; by similarity)
- Lachesis muta muta (Bushmaster): MT-ND4 (P92649)
- Lagenorhynchus albirostris (White-beaked dolphin) (Delphinus albirostris): MT-ND4L (Q70RQ2; physiological direction left-to-right; by similarity)
- Lagorchestes hirsutus (Rufous hare-wallaby) (Western hare-wallaby): MT-ND4L (Q1MWF2; physiological direction left-to-right; by similarity)
- Lagostrophus fasciatus (Banded hare-wallaby): MT-ND4L (Q08GM0; physiological direction left-to-right; by similarity)
- Lampetra fluviatilis (European river lamprey) (Petromyzon fluviatilis): MT-ND1 (O21069); MT-ND2 (O21070)
- Larus canus (Common gull) (Mew gull): MT-ND6 (P41322)
- Latimeria chalumnae (Coelacanth): MT-ND2 (O03166); MT-ND3 (O03171); MT-ND4L (O03172; physiological direction left-to-right; by similarity); MT-ND4 (O03173); MT-ND5 (O03174); MT-ND6 (O03175); MT-ND1 (O03847)
- Leishmania tarentolae (Sauroleishmania tarentolae): ND1 (P15576); ND5 (P15583)
- Lemur catta (Ring-tailed lemur): MT-ND1 (O78696; by similarity); MT-ND4 (Q34878; by similarity); MT-ND5 (Q34879; by similarity); MT-ND3 (Q8HQB1; by similarity); MT-ND6 (Q8LX23; by similarity); MT-ND2 (Q8LX31; by similarity); MT-ND4L (Q94Y87; physiological direction left-to-right; by similarity)
- Lepilemur aeeclis (Sportive lemur): MT-ND4L (Q05EQ4; physiological direction left-to-right; by similarity)
- Lepilemur sahamalazensis (Sahamalaza sportive lemur): MT-ND4L (Q00GQ9; physiological direction left-to-right; by similarity)
- Lepilemur seali (Seal's sportive lemur): MT-ND4L (Q00HT4; physiological direction left-to-right; by similarity)
- Lepilemur septentrionalis (Northern sportive lemur): MT-ND4 (Q85DA7; by similarity)
- Leptonychotes weddellii (Weddell seal) (Otaria weddellii): MT-ND4L (Q679B6; physiological direction left-to-right; by similarity)
- Lepus europaeus (European hare): MT-ND4L (Q8LWW8; physiological direction left-to-right; by similarity)
- Lipotes vexillifer (Yangtze river dolphin): MT-ND4L (Q2YG58; physiological direction left-to-right; by similarity)
- Lobodon carcinophaga (Crabeater seal) (Phoca carcinophaga): MT-ND4L (Q679C1; physiological direction left-to-right; by similarity)
- Locusta migratoria (Migratory locust): ND1 (P09045); ND3 (Q36422); ND4L (Q36423); ND4 (Q36424); ND6 (Q36425); ND2 (Q36426); ND5 (Q36428)
- Lodderomyces parapsilosis (Yeast) (Candida parapsilosis): ND3 (P48909); ND5 (P48919); ND6 (P48923); ND4L (P48929)
- Lontra canadensis (North American river otter) (Lutra canadensis): MT-ND4L (Q3L6S8; physiological direction left-to-right; by similarity)
- Loxodonta africana (African elephant): MT-ND4 (Q2I3F2; by similarity); MT-ND3 (Q2I3F4; by similarity); MT-ND6 (Q9TA18; by similarity); MT-ND5 (Q9TA19; by similarity); MT-ND4L (Q9TA21; physiological direction left-to-right; by similarity); MT-ND2 (Q9TA28; by similarity); MT-ND1 (Q9TA29)
- Lumbricus terrestris (Common earthworm): ND6 (Q34944); ND5 (Q34947); ND4L (Q34948); ND4 (Q34949); ND3 (Q34950); ND2 (Q34951); ND1 (Q37546)
- Lycodon semicarinatus (Ryukyu odd-tooth snake) (Eumesodon semicarinatus): MT-ND1 (O79546); MT-ND2 (O79547); MT-ND3 (O79553); MT-ND4L (O79554; physiological direction left-to-right; by similarity); MT-ND4 (O79555); MT-ND5 (O79556); MT-ND6 (O79557)
- Lynx canadensis (Canada lynx) (Felis canadensis): MT-ND4L (Q3L708; physiological direction left-to-right; by similarity)
- Macaca brunnescens (Buton macaque) (Macaca ochreata subsp. brunnescens): MT-ND4L (Q9XL66; physiological direction left-to-right; by similarity)
- Macaca fascicularis (Crab-eating macaque) (Cynomolgus monkey): MT-ND4 (P50664); MT-ND5 (P50665; by similarity); NDUFS1 (Q4R6K9; by similarity); NDUFS8 (Q60HE3; by similarity); MT-ND4L (Q7J3C3; physiological direction left-to-right; by similarity); NDUFV1 (Q8HXQ9; physiological direction left-to-right; by similarity)
- Macaca hecki (Heck's macaque): MT-ND4L (Q9XK21; physiological direction left-to-right; by similarity)
- Macaca maura (Moor macaque): MT-ND4L (Q9XJY3; physiological direction left-to-right; by similarity)
- Macaca mulatta (Rhesus macaque): MT-ND4L (Q6IYH0; physiological direction left-to-right; by similarity)
- Macaca nigra (Celebes black macaque) (Crested black macaque): MT-ND4L (Q9XL45; physiological direction left-to-right; by similarity)
- Macaca nigrescens (Gorontalo macaque) (Macaca nigra nigrescens): MT-ND4L (Q9XL48; physiological direction left-to-right; by similarity)
- Macaca ochreata (Booted macaque): MT-ND4L (Q9XL62; physiological direction left-to-right; by similarity)
- Macaca pagensis (Mentawai macaque) (Pagai island macaque): MT-ND4L (Q7J3B5; physiological direction left-to-right; by similarity)
- Macaca sylvanus (Barbary macaque): MT-ND4L (Q9XL36; physiological direction left-to-right; by similarity)
- Macroscelides proboscideus (Short-eared elephant shrew): MT-ND4L (Q8LWU8; physiological direction left-to-right; by similarity)
- Macrotis lagotis (Greater bilby): MT-ND4L (Q5QS32; physiological direction left-to-right; by similarity)
- Mammuthus primigenius (Siberian woolly mammoth): MT-ND6 (Q38PR1; by similarity); MT-ND5 (Q38PR2; by similarity); MT-ND4 (Q38PR3; by similarity); MT-ND4L (Q38PR4; physiological direction left-to-right; by similarity); MT-ND3 (Q38PR5; by similarity); MT-ND2 (Q38PS1; by similarity); MT-ND1 (Q38PS2)
- Marchantia polymorpha (Common liverwort) (Marchantia aquatica): ND1 (P26845); ND2 (P26846); ND3 (P26847); ND4 (P26848); ND5 (P26849); ND6 (P26850); ND4L (P26851); NAD9 (P34944)
- Mareca americana (American wigeon) (Anas americana): MT-ND2 (O63794)
- Mareca falcata (Falcated duck) (Anas falcata): MT-ND2 (O63797)
- Mareca penelope (Eurasian wigeon) (Anas penelope): MT-ND2 (O63798)
- Martes americana (American marten) (Mustela americanus): MT-ND4L (Q3L6T9; physiological direction left-to-right; by similarity)
- Martes flavigula (Yellow-throated marten): MT-ND2 (Q2TGY3; by similarity)
- Martes zibellina (Sable): MT-ND2 (Q2TGY2; by similarity)
- Megaderma spasma (Lesser false vampire bat) (Vespertilio spasma): MT-ND2 (Q330E9; by similarity)
- Megaptera novaeangliae (Humpback whale) (Balaena novaeangliae): MT-ND4L (Q69B84; physiological direction left-to-right; by similarity)
- Mephitis mephitis (Striped skunk) (Viverra mephitis): MT-ND4L (Q3L6V0; physiological direction left-to-right; by similarity)
- Mesocentrotus franciscanus (Giant red sea urchin) (Strongylocentrotus franciscanus): ND5 (Q35832)
- Mesocricetus auratus (Golden hamster): NDUFS1 (P86203; by similarity); NDUFS3 (P86217; by similarity); NDUFS2 (P86250; by similarity)
- Mesophylla macconnelli (MacConnell's bat) (Ectophylla macconnelli): MT-ND4L (Q1HUY4; physiological direction left-to-right; by similarity)
- Metachirus nudicaudatus (Brown four-eyed opossum): MT-ND4L (Q5QS97; physiological direction left-to-right; by similarity); MT-ND2 (Q5QSA4; by similarity)
- Methanocaldococcus jannaschii (strain ATCC 43067 / DSM 2661 / JAL-1 / JCM 10045 / NBRC 100440) (Methanococcus jannaschii): MJ0520 (Q57940)
- Metlapilcoatlus nummifer (Mexican jumping pitviper) (Atropoides nummifer): MT-ND4 (O03692)
- Metridium senile (Brown sea anemone) (Frilled sea anemone): ND4L (O47492); ND2 (O47495); ND4 (O47497); ND6 (O47498); ND5 (Q35099); ND3 (Q35100); ND1 (Q37556)
- Microcebus griseorufus (Gray-brown mouse lemur): MT-ND4L (Q591P2; physiological direction left-to-right; by similarity)
- Microcebus jollyae (Jolly's mouse lemur): MT-ND4L (Q591V2; physiological direction left-to-right; by similarity)
- Microcebus lehilahytsara (Goodman's mouse lemur): MT-ND4L (Q591Y0; physiological direction left-to-right; by similarity)
- Microcebus mamiratra (Claire's mouse lemur): MT-ND4L (Q00GF0; physiological direction left-to-right; by similarity)
- Microcebus ravelobensis (Golden-brown mouse lemur): MT-ND4L (Q94Q33; physiological direction left-to-right; by similarity)
- Microcebus sambiranensis (Sambirano mouse lemur): MT-ND4 (Q591Y7; by similarity); MT-ND4L (Q591Y8; physiological direction left-to-right; by similarity)
- Microcebus simmonsi (Simmons's mouse lemur): MT-ND4 (Q591M5; by similarity); MT-ND4L (Q591M6; physiological direction left-to-right; by similarity)
- Microtus pennsylvanicus (Meadow vole): MT-ND3 (O21519; by similarity); MT-ND4L (O21520; physiological direction left-to-right; by similarity); MT-ND4 (O21521; by similarity)
- Mirounga angustirostris (Northern elephant seal) (Macrorhinus angustirostris): MT-ND4L (Q679B3; physiological direction left-to-right; by similarity)
- Mirounga leonina (Southern elephant seal) (Phoca leonina): MT-ND4L (Q679B2; physiological direction left-to-right; by similarity)
- Mirza coquereli (Coquerel's giant mouse lemur) (Microcebus coquereli): MT-ND4L (Q94PA4; physiological direction left-to-right; by similarity)
- Mogera wogura (Japanese mole) (Mogera kobeae): MT-ND4L (Q7Y8E7; physiological direction left-to-right; by similarity)
- Molossus ater (Black mastiff bat): MT-ND2 (Q330E4; by similarity)
- Monachus monachus (Mediterranean monk seal): MT-ND4L (Q679B0; physiological direction left-to-right; by similarity)
- Moniliophthora perniciosa (strain FA553 / isolate CP02) (Witches'-broom disease fungus) (Marasmius perniciosus): ND4L (Q6U7Y2)
- Monodelphis domestica (Gray short-tailed opossum): MT-ND1 (O78703); MT-ND4L (Q65CI5; physiological direction left-to-right; by similarity)
- Monodon monoceros (Narwhal) (Ceratodon monodon): MT-ND4L (Q70RN9; physiological direction left-to-right; by similarity)
- Mungos mungo (Banded mongoose): MT-ND2 (Q85PS1; by similarity)
- Muntiacus crinifrons (Black muntjac) (Cervulus crinifrons): MT-ND4L (Q9B1C5; physiological direction left-to-right; by similarity)
- Muntiacus feae (Fea's muntjac) (Cervus feae): MT-ND4L (Q7IVV3; physiological direction left-to-right; by similarity)
- Muntiacus gongshanensis (Gongshan muntjac): MT-ND4L (Q7IVV2; physiological direction left-to-right; by similarity)
- Muntiacus vuquangensis (Giant muntjac) (Megamuntiacus vuquangensis): MT-ND4L (Q9B996; physiological direction left-to-right; by similarity)
- Murina florium (Flores tube-nosed bat): MT-ND1 (Q8M873; by similarity)
- Murina suilla (Brown tube-nosed bat) (Vespertilio suillus): MT-ND1 (Q8M867; by similarity)
- Mustela kathiah (Yellow-bellied weasel): MT-ND2 (Q2TGY1; by similarity)
- Mycosarcoma maydis (Corn smut fungus) (Ustilago maydis): ND6 (Q0H8W8); ND5 (Q0H8X0); ND4L (Q0H8X1); ND1 (Q0H8X5); ND4 (Q0H8X6); ND3 (Q0H8Y8); ND2 (Q0H8Y9)
- Myosorex kihaulei (Kihaule's mouse shrew): MT-ND2 (Q2TQ13; by similarity)
- Myotis simus (Velvety myotis): MT-ND2 (Q330C4; by similarity)
- Myrmecophaga tridactyla (Giant anteater): MT-ND1 (Q70Y29; by similarity)
- Mystacina tuberculata (New Zealand lesser short-tailed bat): MT-ND4L (Q58F60; physiological direction left-to-right; by similarity)
- Mytilus edulis (Blue mussel): ND2 (Q00229); ND4L (Q00230); ND4 (Q00231); ND5 (Q00232); ND3 (Q00568); ND6 (Q00570); ND1 (Q00860)
- Myxine glutinosa (Atlantic hagfish): MT-ND1 (O21077); MT-ND2 (O21078); MT-ND6 (Q9G2W7); MT-ND5 (Q9G2W8); MT-ND4 (Q9G2W9); MT-ND4L (Q9G2X0; physiological direction left-to-right; by similarity); MT-ND3 (Q9G2X1)
- Nandinia binotata (African palm civet): MT-ND2 (Q85PQ3; by similarity)
- Nasalis larvatus (Proboscis monkey): MT-ND4L (Q15GR0; physiological direction left-to-right; by similarity)
- Nasua nasua (Ring-tailed coati): MT-ND2 (Q2TGY4; by similarity)
- Natalus stramineus (Mexican funnel-eared bat): MT-ND2 (Q330B4; by similarity)
- Natalus tumidirostris (Trinidadian funnel-eared bat): MT-ND2 (Q330B3; by similarity)
- Necromys lactens (Rufous-bellied bolo mouse) (Bolomys lactens): MT-ND3 (O21540; by similarity)
- Nelsonia neotomodon (Diminutive woodrat): MT-ND3 (O21572; by similarity)
- Neofelis nebulosa (Clouded leopard): MT-ND4L (Q072K5; physiological direction left-to-right; by similarity)
- Neogale vison (American mink) (Mustela vison): MT-ND4L (Q679A0; physiological direction left-to-right; by similarity)
- Neomonachus schauinslandi (Hawaiian monk seal) (Monachus schauinslandi): MT-ND4L (Q679B1; physiological direction left-to-right; by similarity)
- Neophoca cinerea (Australian sea lion): MT-ND4L (Q08HG7; physiological direction left-to-right; by similarity)
- Neotoma floridana (Eastern woodrat) (Mus floridanus): MT-ND3 (O21578; by similarity)
- Neotoma lepida (Desert woodrat): MT-ND3 (O21575; by similarity)
- Nephelomys albigularis (Tomes's rice rat) (Oryzomys albigularis): MT-ND4L (O21558; physiological direction left-to-right; by similarity)
- Nephroselmis olivacea (Green alga): NAD7 (Q9TC96)
- Neurospora crassa (strain ATCC 24698 / 74-OR23-1A / CBS 708.71 / DSM 1257 / FGSC 987): G17A4.170 (O47950); ndh-4L (P05509); ndh-5 (P05510); ndh-1 (P08774); ndh-4 (P0CY44); ndh-6 (P0CY45); 20H10.080 (P19968); nuo-49 (P22142); nuo-31 (P23710); nuo-51 (P24917); nuo78 (P24918); B13D24.010 (P25710); nuo-24 (P40915); nuo17.8 (P42116); nuo20.9 (Q02854); nuo21.3c (Q12644); ndh-2 (Q35140); ndh-3 (Q35141)
- Nicotiana sylvestris (Wood tobacco) (South American tobacco): NAD7 (Q36450)
- Nicotiana tabacum (Common tobacco): (O24143)
- Notamacropus eugenii (Tammar wallaby) (Macropus eugenii): MT-ND1 (O78704; by similarity)
- Notiomys edwardsii (Edwards's long-clawed mouse): MT-ND3 (O21543; by similarity)
- Notoryctes typhlops (Southern marsupial mole) (Psammoryctes typhlops): MT-ND1 (O78709); MT-ND4L (Q5QRZ3; physiological direction left-to-right; by similarity)
- Nyctalus noctula (Noctule bat): MT-ND1 (O80003)
- Nyctalus plancyi velutinus (Fine-haired noctule) (Nyctalus velutinus): MT-ND1 (Q8M881)
- Nycticebus coucang (Malaysian slow loris) (Tardigradus coucang): MT-ND1 (O78697); MT-ND4L (Q94Z64; physiological direction left-to-right; by similarity)
- Nyctimene aello (Broad-striped tube-nosed fruit bat) (Nyctimene celaeno): MT-ND2 (Q330A5; by similarity)
- Nyctimene albiventer (Common tube-nosed fruit bat): MT-ND2 (Q330A4; by similarity)
- Nyctomys sumichrasti (Sumichrast's vesper rat): MT-ND4L (O21535; physiological direction left-to-right; by similarity)
- Nyctophilus arnhemensis (Northern long-eared bat): MT-ND2 (Q330C3; by similarity)
- Nyctotherus ovalis (Ciliate protozoan): nad7 (Q5DUX5); nad5 (Q5DUY0)
- Ochotona collaris (Collared pika): MT-ND4L (Q953J9; physiological direction left-to-right; by similarity)
- Ochotona princeps (Southern American pika): MT-ND4L (Q70UT9; physiological direction left-to-right; by similarity)
- Ochrotomys nuttalli (Golden mouse) (Peromyscus nuttalli): MT-ND3 (O21587; by similarity)
- Odobenus rosmarus rosmarus (Atlantic walrus): MT-ND4L (Q8LWS1; physiological direction left-to-right; by similarity)
- Oenothera berteroana (Bertero's evening primrose): ND5 (P10330); ND3 (P18630); ND1 (P31839); ND2 (P93401)
- Ommatophoca rossii (Ross seal): MT-ND4L (Q679B9; physiological direction left-to-right; by similarity)
- Oncorhynchus clarkii (Cutthroat trout) (Salmo clarkii): MT-ND4L (P69306; physiological direction left-to-right; by similarity)
- Oncorhynchus gorbuscha (Pink salmon) (Salmo gorbuscha): MT-ND3 (P20686); MT-ND4L (P69303; physiological direction left-to-right; by similarity)
- Oncorhynchus keta (Chum salmon) (Salmo keta): MT-ND3 (Q35262)
- Oncorhynchus kisutch (Coho salmon) (Salmo kisutch): MT-ND3 (P20687); MT-ND4L (P69304; physiological direction left-to-right; by similarity)
- Oncorhynchus masou (Cherry salmon) (Masu salmon): MT-ND3 (Q37108); MT-ND4L (Q37131; physiological direction left-to-right; by similarity)
- Oncorhynchus mykiss (Rainbow trout) (Salmo gairdneri): MT-ND3 (P11629); MT-ND4 (P11631); MT-ND1 (P48174); MT-ND2 (P48175); MT-ND5 (P48176); MT-ND6 (P48177); MT-ND4L (P69302; physiological direction left-to-right; by similarity)
- Oncorhynchus nerka (Sockeye salmon) (Salmo nerka): MT-ND3 (P20688); MT-ND4L (P69305; physiological direction left-to-right; by similarity)
- Oncorhynchus tshawytscha (Chinook salmon) (Salmo tshawytscha): MT-ND3 (P25707); MT-ND4L (P69307; physiological direction left-to-right; by similarity)
- Onychomys leucogaster (Northern grasshopper mouse): MT-ND3 (O21595)
- Ornithorhynchus anatinus (Duckbill platypus): MT-ND2 (Q36451; by similarity); MT-ND3 (Q36456; by similarity); MT-ND4L (Q36457; physiological direction left-to-right; by similarity); MT-ND4 (Q36458; by similarity); MT-ND5 (Q36459; by similarity); MT-ND6 (Q36460; by similarity); MT-ND1 (Q37717)
- Orycteropus afer (Aardvark): MT-ND4L (Q9XMJ3; physiological direction left-to-right; by similarity)
- Oryctolagus cuniculus (Rabbit): MT-ND1 (O79427; by similarity); MT-ND2 (O79428; by similarity); MT-ND3 (O79434; by similarity); MT-ND4L (O79435; physiological direction left-to-right; by similarity); MT-ND4 (O79436; by similarity); MT-ND5 (O79437; by similarity); MT-ND6 (O79438; by similarity)
- Oryza sativa subsp. japonica (Rice): NAD9 (Q35322)
- Oryzomys palustris (Marsh rice rat): MT-ND3 (O21560; by similarity)
- Oryzorictes hova (Hova rice tenrec): MT-ND2 (Q71MY2)
- Osgoodomys banderanus (Michoacan deer mouse) (Peromyscus banderanus): MT-ND3 (O21601; by similarity)
- Osphranter robustus (Wallaroo) (Macropus robustus): MT-ND1 (P92659; by similarity); MT-ND2 (P92660); MT-ND3 (P92666; by similarity); MT-ND4L (P92667; physiological direction left-to-right; by similarity); MT-ND4 (P92668; by similarity); MT-ND5 (P92669; by similarity); MT-ND6 (P92670; by similarity)
- Osphranter rufus (Red kangaroo) (Macropus rufus): MT-ND1 (O78705; by similarity)
- Otaria byronia (South American sea lion): MT-ND4L (Q679A3; physiological direction left-to-right; by similarity)
- Otolemur crassicaudatus (Brown greater galago) (Galago crassicaudatus): MT-ND4L (Q85DA4; physiological direction left-to-right; by similarity)
- Ovis aries (Sheep): MT-ND1 (O78747); MT-ND2 (O78748; by similarity); MT-ND3 (O78753; by similarity); MT-ND4L (O78754; physiological direction left-to-right; by similarity); MT-ND4 (O78755; by similarity); MT-ND5 (O78756; by similarity); MT-ND6 (O78757; by similarity)
- Ovis canadensis (Bighorn sheep): MT-ND4L (Q7HLD2; physiological direction left-to-right; by similarity)
- Ovophis okinavensis (Ryukyu Island pit viper) (Trimeresurus okinavensis): MT-ND4 (P92681)
- Oxymycterus rufus (Red hocicudo): MT-ND4L (O21517; physiological direction left-to-right; by similarity)
- Ozimops beccarii (Beccari's free-tailed bat) (Mormopterus beccarii): MT-ND2 (Q330E5; by similarity)
- Pagophilus groenlandicus (Harp seal) (Phoca groenlandica): MT-ND4L (Q679A7; physiological direction left-to-right; by similarity)

Enzyme classification: EC 7.1.1.2, NADH:ubiquinone reductase (H(+)-translocating)
Gene Ontology function: GO:0008137 NADH dehydrogenase (ubiquinone) activity
Cross-references: EcoCyc NADH-DEHYDROG-A-RXN; MetaCyc NADH-DEHYDROG-A-RXN; KEGG R11945
Rhea entry RHEA:29091. (part 2 of 3)
